MNXR160985: Phospholipase A2 (18:2(9Z,12Z)/16:0) (phosphatidylethanolamine)

Reaction: hexadecanoate (MNXM108) + 1-18:2(9Z,12Z)-2-lysophosphatidylethanolamine (MNXM1091656) = Phosphatidylethanolamine(18:2(9Z,12Z)/16:0) (MNXM1093889) + H2O (WATER)
Not balanced or not checked.

The same reaction in each source database:
- BiGG PLA2PE_LNA_PALM_c (Phospholipase A2 (18:2(9Z,12Z)/16:0) (phosphatidylethanolamine)): H+ + Hexadecanoate (n-C16:0) + 1-18:2(9Z,12Z)-2-lysophosphatidylethanolamine = H2O H2O + Phosphatidylethanolamine(18:2(9Z,12Z)/16:0)
